A KEGG ortholog group

## Functional classification
  KEGG Orthology (KO) > Brite Hierarchies > Protein families: signaling and cellular processes > Cilium and associated proteins
  KEGG Orthology (KO) > Brite Hierarchies > Protein families: signaling and cellular processes > Cell adhesion molecules
  Cilium and associated proteins > Motile cilia and associated proteins > Sperm associated proteins
  Cell adhesion molecules > Immunoglobulin superfamily > Other

This ortholog is izumo sperm-egg fusion protein 1.
KEGG ortholog K25529
Symbol: IZUMO1

## Genes in model organisms
  Homo sapiens (human): IZUMO1
  Mus musculus (house mouse): Izumo1
  Rattus norvegicus (rat): Izumo1
  Danio rerio (zebrafish): izumo1

## References
  Inoue N et al. The immunoglobulin superfamily protein Izumo is required for sperm to fuse with eggs. Nature 434:234-8 (2005) PMID:15759005
